# feruloyl-CoA,2-oxoglutarate:oxygen oxidoreductase (6-hydroxylating)
KEGG reaction R11549

Equation
Feruloyl-CoA + 2-Oxoglutarate + Oxygen <=> 6-Hydroxyferuloyl-CoA + Succinate + CO2

Compounds
  Oxygen (C00007, O2)
  CO2 (C00011, CO2)
  2-Oxoglutarate (C00026, C5H6O5)
  Succinate (C00042, C4H6O4)
  Feruloyl-CoA (C00406, C31H44N7O19P3S)
  6-Hydroxyferuloyl-CoA (C21459, C31H44N7O20P3S)

Substrate-product pairs
  Feruloyl-CoA / 6-Hydroxyferuloyl-CoA (RC00046)

Pathways
  Biosynthesis of various plant secondary metabolites (map00999)
  Biosynthesis of secondary metabolites (map01110)

Enzymes
  feruloyl-CoA 6-hydroxylase (EC 1.14.11.61)

Orthologs
  feruloyl-CoA 6-hydroxylase (F6H, K06892): Arabidopsis AT1G55290, AT3G13610
  feruloyl-CoA 6-hydroxylase / trans-4-coumaroyl-CoA 2-hydroxylase (DIOX4, IB2, K23378)

References
  Shimizu B. 2-Oxoglutarate-dependent dioxygenases in the biosynthesis of simple coumarins. Front Plant Sci 5:549 (2014) PMID:25404933
